XanH, FAD Halogenase (MITE MITE0000024; uniprot I1SKW0, genpept ADE22292.1)

Organism: Streptomyces flavogriseus
Cluster: xantholipin (MIBiG BGC0000279)
Cofactors: FAD

Reaction 1: halogenation. Chlorinates the xantholipin intermediate.
  COc1c2c(c(O)c3c(=O)c4cccc(O)c4oc13)-c1c(cc(CC(C)=O)c(C(=O)O)c1O)CC2 => COc1c2c(c(O)c3c(=O)c4ccc(Cl)c(O)c4oc13)-c1c(cc(CC(C)=O)c(C(=O)O)c1O)CC2 (Intermediate product in the xantholipin biosynthetic pathway. ) [intermediate]
  reaction SMARTS: [#8:1]-[#6:2]1:[#6:17]2:[#6:6](:[#6:7](:[#6:9]3:[#6:15](:[#8:16]:2):[#6:14](-[#8:18]-[#6:19]):[#6:13]2-[#6:20]-[#6:21]-[#6:22]4:[#6:34](-[#6:12]:2:[#6:10]:3-[#8:11]):[#6:32](-[#8:33]):[#6:31](:[#6:24](-[#6:25]-[#6:26](=[#8:35])-[#6:27]):[#6:23]:4)-[#6:29](=[#8:30])-[#8:28])=[#8:8]):[#6:5]:[#6:4]:[#6:3]:1>>[#8:1]-[#6:2]1:[#6:17]2:[#6:6](:[#6:7](:[#6:9]3:[#6:15](:[#8:16]:2):[#6:14](-[#8:18]-[#6:19]):[#6:13]2-[#6:20]-[#6:21]-[#6:22]4:[#6:34](-[#6:12]:2:[#6:10]:3-[#8:11]):[#6:32](-[#8:33]):[#6:31](:[#6:24](-[#6:25]-[#6:26](=[#8:35])-[#6:27]):[#6:23]:4)-[#6:29](=[#8:30])-[#8:28])=[#8:8]):[#6:5]:[#6:4]:[#6:3]:1-[Cl]
  evidence: In vitro assay; doi:10.1128/AEM.01225-20

References: doi:10.1128/AEM.01225-20